aculeacin A biosynthetic gene cluster from Aspergillus japonicus (MIBiG BGC0001220)

Organism: Aspergillus japonicus (NCBI taxon 34381)
Biosynthetic class: NRPS, Type I
Locus: NW_017962980.1, positions 1840826-1901106
Annotation: completeness unknown, quality questionable.

Compounds
- aculeacin A: C50H81N7O16, 1035.5740 Da; SMILES CCCCCCCCCCCCCCCC(=O)N[C@H]1C[C@H]([C@H](NC(=O)[C@@H]2[C@H]([C@H](CN2C(=O)[C@@H](NC(=O)[C@@H](NC(=O)[C@@H]3C[C@H](CN3C(=O)[C@@H](NC1=O)[C@@H](C)O)O)[C@@H]([C@H](C4=CC=C(C=C4)O)O)O)[C@@H](C)O)C)O)O)O; database ids pubchem:14315169

Assembly line
Modules named Unk have no recorded position, so they may be out of order or listed twice.
Module Unk01 on ASPACDRAFT_42025 (NRPS type1): adenylation selecting ornithine [Structure-based inference [PMID 23451921, PMID 25156669]]
Module Unk02 on ASPACDRAFT_42025 (NRPS type1): adenylation selecting threonine [Structure-based inference [PMID 23451921, PMID 25156669]]
Module Unk03 on ASPACDRAFT_42025 (NRPS type1): adenylation selecting 4R-hydroxyproline [Structure-based inference; Homology; In-vitro experiments]
Module Unk04 on ASPACDRAFT_42025 (NRPS type1): adenylation selecting 3R-hydroxyhomotyrosine [Structure-based inference; Homology; In-vitro experiments]
Module Unk05 on ASPACDRAFT_42025 (NRPS type1): adenylation selecting threonine [Structure-based inference [PMID 23451921, PMID 25156669]]
Module Unk06 on ASPACDRAFT_42025 (NRPS type1): adenylation selecting 3S-hydroxy-4S-methylproline [Structure-based inference; Homology; Knock-out studies]

Genes, in cluster order
- ASPACDRAFT_51502 (XP_020058092.1): uncharacterized protein. predicted role: biosynthetic, additional; domains APH
- ASPACDRAFT_42018 (XP_020058093.1): uncharacterized protein. predicted role: biosynthetic, additional; domains 2OG-FeII_Oxy
- ASPACDRAFT_26446 (XP_020058094.1): uncharacterized protein. predicted role: biosynthetic, additional; domains HMGL-like
- ASPACDRAFT_51504 (XP_020058095.1): uncharacterized protein
- ASPACDRAFT_2707 (XP_020058096.1): uncharacterized protein
- ASPACDRAFT_42022 (XP_020058097.1): uncharacterized protein
- ASPACDRAFT_77431 (XP_020058098.1): uncharacterized protein
- ASPACDRAFT_4483 (XP_020058099.1): uncharacterized protein. predicted role: biosynthetic, additional; domains p450
- ASPACDRAFT_42025 (XP_020058100.1): uncharacterized protein. predicted role: biosynthetic; domain order PP-binding - Condensation_DCL - AMP-binding - PCP - Condensation_DCL - AMP-binding - PCP - Condensation_DCL - AMP-binding - PCP - Condensation_DCL - AMP-binding - PCP - Condensation_DCL - AMP-binding - PCP - Condensation_DCL - AMP-binding - PCP - Condensation_DCL
- ASPACDRAFT_77432 (XP_020058101.1): uncharacterized protein. predicted role: biosynthetic, additional; domains 2OG-FeII_Oxy
- ASPACDRAFT_42027 (XP_020058102.1): uncharacterized protein. predicted role: biosynthetic, additional; domains p450
- ASPACDRAFT_42028 (XP_020058103.1): uncharacterized protein. predicted role: biosynthetic, additional; domain order AMP-binding
- ASPACDRAFT_42029 (XP_020058104.1): uncharacterized protein
- ASPACDRAFT_59413 (XP_020058105.1): uncharacterized protein. predicted role: biosynthetic, additional; domains 2OG-FeII_Oxy
- ASPACDRAFT_25680 (XP_020058106.1): uncharacterized protein. predicted role: transport

References: PMID 25156669, PMID 29987385, PMID 23451921